increased mantel display
Key event 1256, AOP-Wiki

Level of organisation: Organ
Upstream events: Inhibition, 5-hydroxytryptamine transporter (5-HTT; SERT); Increased, serotonin (5-HT)
Downstream events: Induced parturition

Part of:
- 5-hydroxytryptamine transporter inhibition leading to decreased reproductive success and population decline (AOP 203, as key event)
- 5-hydroxytryptamine transporter inhibition leading to increased reproductive success and population increase (AOP 204, as key event)